Argininosuccinate lyase (gene ARGH, UniProt A7ZC90, HMDBP12525); also called ASAL, Arginosuccinase

Organism: Campylobacter concisus 13826
EC: 4.3.2.1
Domains: Lyase_1 (PF00206), ASL_C2 (PF14698)

Reactions:
reaction R01086 (experimental data)

Associated metabolites:
Carbamoyl

Pathways:
Alanine, aspartate and glutamate metabolism (map00250); Arginine biosynthesis (map00220); Biosynthesis of amino acids (map01230); Biosynthesis of secondary metabolites (map01110); L-arginine biosynthesis

Gene Ontology:
Biological process: arginine biosynthetic process via ornithine
Cellular component: cytoplasm
Molecular function: argininosuccinate lyase activity